Valine, Leucine, and Isoleucine Metabolism in Escherichia coli LF82
Subsystem of iLF82_1304, a genome-scale metabolic model of Escherichia coli LF82. It holds 16 reactions and 15 genes.

1. Dihydroxy-acid dehydratase (2,3-dihydroxy-3-methylbutanoate), EC 4.2.1.9
   (R)-2,3-Dihydroxy-3-methylbutanoate → 3-Methyl-2-oxobutanoate + H2O  (cytosol)
   Genes: ilvD

2. 2-isopropylmalate synthase, EC 2.3.3.13
   3-Methyl-2-oxobutanoate + Acetyl-CoA + H2O → 3-Carboxy-3-hydroxy-4-methylpentanoate + CoA + H+  (cytosol)
   Genes: leuA

3. 2-isopropylmalate hydratase, EC 4.2.1.33
   2-Isopropylmaleate + H2O ⇌ 3-Carboxy-3-hydroxy-4-methylpentanoate  (cytosol)
   Genes: leuD and leuC

4. Valine transaminase, EC 2.6.1.42, 2.6.1.6
   2-Oxoglutarate + L-Valine ⇌ 3-Methyl-2-oxobutanoate + L-Glutamate  (cytosol)
   Genes: ilvE

5. Valine-pyruvate aminotransferase, EC 2.6.1.66
   3-Methyl-2-oxobutanoate + L-Alanine ⇌ Pyruvate + L-Valine  (cytosol)
   Genes: avtA

6. 2-aceto-2-hydroxybutanoate synthase, EC 2.2.1.6
   2-Oxobutanoate + H+ + Pyruvate → (S)-2-Aceto-2-hydroxybutanoate + CO2  (cytosol)
   Genes: (ilvN and ilvB) or (ilvI and ilvH)

7. Ketol-acid reductoisomerase (2-Acetolactate), EC 1.1.1.86
   (S)-2-Aceto-2-hydroxybutanoate + H+ + NADPH ⇌ (R)-2,3-Dihydroxy-3-methylpentanoate + NADP+  (cytosol)
   Genes: ilvC

8. Dihydroxy-acid dehydratase (2,3-dihydroxy-3-methylpentanoate), EC 4.2.1.9
   (R)-2,3-Dihydroxy-3-methylpentanoate → (S)-3-Methyl-2-oxopentanoate + H2O  (cytosol)
   Genes: ilvD

9. Isoleucine transaminase, EC 2.6.1.42
   2-Oxoglutarate + L-Isoleucine ⇌ (S)-3-Methyl-2-oxopentanoate + L-Glutamate  (cytosol)
   Genes: ilvE

10. Leucine transaminase (irreversible), EC 2.6.1.42, 2.6.1.6, 2.6.1.67
   4-Methyl-2-oxopentanoate + L-Glutamate → 2-Oxoglutarate + L-Leucine  (cytosol)
   Genes: ilvE or tyrB

11. Acetolactate synthase, EC 2.2.1.6
   H+ + 2 Pyruvate → (S)-2-Acetolactate + CO2  (cytosol)
   Genes: (ilvN and ilvB) or (ilvI and ilvH)

12. Ketol-acid reductoisomerase (2,3-dihydroxy-3-methylbutanoate), EC 1.1.1.86, 1.1.1.383
   (R)-2,3-Dihydroxy-3-methylbutanoate + NADP+ ⇌ (S)-2-Acetolactate + H+ + NADPH  (cytosol)
   Genes: ilvC

13. 3-isopropylmalate dehydrogenase, EC 1.1.1.85
   3-Carboxy-2-hydroxy-4-methylpentanoate + NAD+ → 3-Carboxy-4-methyl-2-oxopentanoate + H+ + NADH  (cytosol)
   Genes: leuB

14. 2-Oxo-4-methyl-3-carboxypentanoate decarboxylation, EC 1.1.1.85
   3-Carboxy-4-methyl-2-oxopentanoate + H+ → 4-Methyl-2-oxopentanoate + CO2  (cytosol)
   Genes: none (spontaneous)

15. 3-isopropylmalate dehydratase, EC 4.2.1.33
   3-Carboxy-2-hydroxy-4-methylpentanoate ⇌ 2-Isopropylmaleate + H2O  (cytosol)
   Genes: leuD and leuC

16. L-threonine deaminase, EC 4.3.1.19
   L-Threonine → 2-Oxobutanoate + Ammonium  (cytosol)
   Genes: tdcB or ilvA